NUDT16L1: pathway-derived functional interactions
Reactome functional interaction network. Organism: Homo sapiens.

- NUDT16L1 is functionally linked, without direction, to [same complex, shared input] SDC4.